MNXR194289: reaction in the MetaNetX namespace

Reaction: reduced [NADPH--hemoprotein reductase] + (3E,5S)-3-[(2E,4E,8S,10E,12Z)-1-hydroxy-4,8-dimethyltetradeca-2,4,10,12-tetraen-1-ylidene]-5-[(4-hydroxyphenyl)methyl]pyrrolidine-2,4-dione + O2 = oxidized [NADPH--hemoprotein reductase] + 3-[(2E,4E,8S,10E,12Z)-4,8-dimethyltetradeca-2,4,10,12-tetraenoyl]-4-hydroxy-5-(4-hydroxyphenyl)-1,2-dihydropyridin-2-one + 2 H2O
Not balanced or not checked.
Compounds:
- reduced [NADPH--hemoprotein reductase] (MNXM1090405; rheaG:11964)
- (3E,5S)-3-[(2E,4E,8S,10E,12Z)-1-hydroxy-4,8-dimethyltetradeca-2,4,10,12-tetraen-1-ylidene]-5-[(4-hydroxyphenyl)methyl]pyrrolidine-2,4-dione (MNXM1119281; chebi:155890), C27H32NO4, charge -1, SMILES C/C=C\C=C\C[C@@H](C)CC/C=C(C)/C=C/C([O-])=C1\C(=O)N[C@@H](CC2=CC=C(O)C=C2)C1=O
- O2 (MNXM735438; chebi:15379), O2, charge 0, SMILES O=O
- oxidized [NADPH--hemoprotein reductase] (MNXM1090406; rheaG:11965)
- 3-[(2E,4E,8S,10E,12Z)-4,8-dimethyltetradeca-2,4,10,12-tetraenoyl]-4-hydroxy-5-(4-hydroxyphenyl)-1,2-dihydropyridin-2-one (MNXM1119280; chebi:155889), C27H31NO4, charge 0, SMILES C/C=C\C=C\C[C@@H](C)CC/C=C(C)/C=C/C(=O)C1=C(O)C(C2=CC=C(O)C=C2)=CNC1=O
- H2O (WATER; mnx:WATER), H2O, charge 0, SMILES [H]O[H]

The same reaction in each source database:
- Rhea 64552: (3E,5S)-3-[(2E,4E,8S,10E,12Z)-1-hydroxy-4,8-dimethyltetradeca-2,4,10,12-tetraen-1-ylidene]-5-[(4-hydroxyphenyl)methyl]pyrrolidine-2,4-dione + reduced [NADPH--hemoprotein reductase] + O2 = 3-[(2E,4E,8S,10E,12Z)-4,8-dimethyltetradeca-2,4,10,12-tetraenoyl]-4-hydroxy-5-(4-hydroxyphenyl)-1,2-dihydropyridin-2-one + oxidized [NADPH--hemoprotein reductase] + 2 H2O
